Relations of Homo sapiens GNRHR2 in Comparative Toxicogenomics Database, through Pathway Commons

GNRHR2 is affected by acrylamide [PMID 32763439]; benzo[a]pyrene [PMID 22316170]; bisphenol A [PMID 36828454]; butanal [PMID 26079696]; doxorubicin [PMID 29803840]; leflunomide [PMID 28988120]; pentanal [PMID 26079696]; sodium arsenite [PMID 34032870]; zearalenone [PMID 36828454].